Candidate Homo sapiens genes, from OCR of the figure and alias matching: FAS, LDHA, GLS

Caption: Glucose provides cells with a source of Ac-CoA for fatty acid synthesis (blue arrows), which is enhanced in tumors due to oncogene-driven expression of the lipogenic enzymes ATP-citrate lyase (ACL), acetyl-CoA carboxylase-1 (ACC) and fatty acid synthase (FAS). However, continuous citrate export introduces a deficit to the TCA cycle, and this must be replaced by an anaplerotic flux in order for fatty acid synthesis and cell growth to continue. Metabolism of glutamine (red arrows) provides a mitochondrial oxaloacetate pool for continued citrate synthesis. After citrate cleavage by ACL in the cytoplasm, the resulting oxaloacetate can be converted to malate and ultimately lactate by the low NAD+/NADH ratio created by rapid glycolysis. Glutamine may also be converted to lactate if mitochondrial malate is exported to the cytoplasm and decarboxylated by malic enzyme (ME). This pathway appears to be a major source of NADPH for fatty acid synthesis and other activities in tumor cells. Abbreviations: Ac-CoA, acetyl-CoA; Mal-CoA, malonyl-CoA; MDH, malate dehydrogenase; LDH-A, lactate dehydrogenase-A; GLS, glutaminase; SREBP-1, sterol response element binding protein-1.
Paper: Brick by brick: metabolism and tumor cell growth. Ralph J. DeBerardinis, et al. Curr Opin Genet Dev. ;18(1):54-61. PMC2476215, F3
Pathway figure: Brick by brick: metabolism and tumor cell growth
